Relations of Homo sapiens COX6B1P1 in Comparative Toxicogenomics Database, through Pathway Commons

COX6B1P1 is affected by N-methyl-4-phenylpyridinium [PMID 24810058].